Automatic matches of the figure's words to Homo sapiens gene names (unchecked): AHR, IL33, PF4, BDNF, MMP9, MMP2, CD69, TSLP

Caption: Involvement of platelets in the pathogenesis of allergic asthma. Environmental allergens, anti-IgE, and/or anti-IgE receptors (anti-FcεRI and anti-FcεRII/CD23) activate resting platelets. (1) Activated platelets secrete IL-33 that acts on ILC2, or Dkk-1 and 5-HT to promote naive T helper cells’ differentiation into Th2 effectors. Moreover, they can influence the activity of TSLP-stimulated mDCs in a RANK-RANKL-dependent pathway or inhibit regulatory T cells’ differentiation by overexpressing CD40L (CD154). (2) Activated platelets are involved in the recruitment of inflammatory cells. Platelets form aggregates with leukocytes through P-selectin-PSGL-1 interaction after allergens stimulation. The platelet-eosinophil aggregates (PEA) activate eosinophils and upregulate the expression of αMβ2 and α4β1 integrins, through which PEA can adhere to the endothelial cells and migrate to the inflammatory sites. The platelet-neutrophil aggregates (PNA) activate the arachidonic acid pathway to generate CysLTs which contribute to ARED. The CD69-Myl9 system is a newly found mechanism mediating the infiltration of activated CD4+CD69+ T cells into the inflamed tissue. (3) Activated platelets produce spasmogen, such as TxA2, PF4, PAF, BDNF, and S1P, to induce bronchial smooth muscle contraction as well as airway hyperresponsiveness. They also release MMP2, MMP9, cationic proteins, and ROS to cause degradation of extracellular matrix. PDGF promotes proliferation of fibroblasts and airway smooth muscle cells. GM-CSF inhibits apoptosis of eosinophils and thus contributes to the chronic inflammatory response and tissue damage. GM-CSF also enhances the 5-LO activity in neutrophils and eosinophils to accelerate the production of CysLTs, causing airway smooth muscle contraction, inflammatory cell recruitment, and edema. All these processes together lead to chronic airway inflammation and airway remodeling.
Paper: Platelets, Not an Insignificant Player in Development of Allergic Asthma. Liping Luo, et al. Cells. 2021 Aug;10(8):2038. PMC8391764, F2
Pathway figure: Platelets, Not an Insignificant Player in Development of Allergic Asthma
